Reaction: Acceptor + [4-(Dimethylamino)phenyl]propionyl-CoA <-> Reduced acceptor + 2,3-Dehydroacyl-CoA (SABIO-RK)